Target: SH3BP5L
Organism: Homo sapiens
Identifier: Q7L8J4
Protein name: SH3 domain-binding protein 5-like

Regulation collected from pathway and interaction resources:
- Binding partners, no direction known: PLEKHA5 [SPIKE; PMID 20936779]; RAB11B [HINT, HuRI, IntAct; PMID 33961781, 32296183]; YWHAB [HINT, IntAct, SPIKE; PMID 17353931, 33961781, 17145710]; YWHAG [DOMINO, HINT, HPRD, IntAct, SPIKE; PMID 15324660, 17353931, 33961781, 36931259, 17145710]; YWHAZ [HINT, IntAct, SPIKE; PMID 15161933, 33961781]

Intercellular roles and location: intracellular